Compound: 5-Carboxy-2-methyl-3-oxopentanoyl-CoA
KEGG compound C23026

## Properties
  Formula: C28H44N7O20P3S
  Exact mass: 923.1575
  Mol weight: 923.67

## Reactions
  7-Carboxy-4-methyl-3,5-dioxoheptanoyl-CoA + CoA <=> 5-Carboxy-2-methyl-3-oxopentanoyl-CoA + Acetyl-CoA (R13487)
  5-Carboxy-2-methyl-3-oxopentanoyl-CoA <=> Propanoyl-CoA + Succinyl-CoA (R13488)

## Pathways
  Steroid degradation (map00984)
  Microbial metabolism in diverse environments (map01120)

## Cross-references
  PubChem: 507530385
